A biochemical reaction

## Equation
Acetyl-CoA + n Malonyl-CoA + n NADPH + n NADH + 2n H+ <=> Long-chain acyl-CoA + n CoA + n CO2 + n NADP+ + n NAD+ + n H2O

## Compounds
- H2O (C00001, H2O)
- NAD+ (C00003, C21H28N7O14P2)
- NADH (C00004, C21H29N7O14P2)
- NADPH (C00005, C21H30N7O17P3)
- NADP+ (C00006, C21H29N7O17P3)
- CoA (C00010, C21H36N7O16P3S)
- CO2 (C00011, CO2)
- Acetyl-CoA (C00024, C23H38N7O17P3S)
- H+ (C00080, H)
- Malonyl-CoA (C00083, C24H38N7O19P3S)
- Long-chain acyl-CoA (C02843, C23H38N7O17P3S(CH2)2n)

## Pathways
- Fatty acid biosynthesis (map00061)

Name of this reaction: acyl-CoA:malonyl-CoA C-acyltransferase (decarboxylating, oxoacyl- and enoyl-reducing, NADH)
KEGG reaction R12328

## Enzymes
- (EC 2.3.1.-)

## Orthologs
- fatty acid synthase, bacteria type (fas, K11533)

## Comment
- Type I fatty acid synthase, bacteria type
- multi-step reaction (see map00061)

## References
- Gago G et al. Fatty acid biosynthesis in actinomycetes. FEMS Microbiol Rev 35:475-97 (2011) PMID:21204864
- Schweizer E and Hofmann J. Microbial type I fatty acid synthases (FAS): major players in a network of cellular FAS systems. Microbiol Mol Biol Rev 68:501-17, table of contents (2004) PMID:15353567
